Muscarinic acetylcholine receptor 1 and 3 signaling pathway

Organism: multiple species (generic pathway)
Source: PANTHER Pathway P00042

Muscarinic Acetylcholine Receptor 1, 3 Pathway: Muscarinic ACh receptors are coupled to PLC and intracellular calcium signaling.
These receptors are found in the brain controlling attention (eg. reduction of cholinergic fibers in elderly and trisomy 21 patients leads to Alzheimer's disease) and peripheral nervous system controlling parasympathetic responses (eg. release of acetylcholine from the vagus nerve reduces heart rate and blood pressure).
These receptors are important drug targets for heart disease, hypertension, anesthesia and Alzheimer's disease, as well as recent cognitive enhancement drugs.
Website=http://www.ncbi.nlm.nih.gov/entrez/query.fcgi?cmd=Retrieve&db=pubmed&dopt=Abstract&list_uids=11060805
Website=http://www.ncbi.nlm.nih.gov/entrez/query.fcgi?cmd=Retrieve&db=pubmed&dopt=Abstract&list_uids=7786837
Website=http://www.unifr.ch/biochem/DREYER/Neurotransmitters/acetylcholine.htm
PMID: 11060805
PMID: 7786837

Steps (the source gives no order; links and order are inferred where one step's product is used by another), forming a cycle whose starting point here is arbitrary:

Step 1: Dissociation
Complex (VAChT/ACh) → ACh + VAChT
Takes place in: synaptic vesicle
Where:
  Complex (VAChT/ACh) = complex of VAChT, ACh
  VAChT: family of Homo sapiens SLC18A3; Anopheles gambiae AGAP002369; Drosophila melanogaster VAChT; Pan troglodytes SLC18A3; Rattus norvegicus Slc18a3
Leads to: step 8, step 2

Step 2: Transport
ACh [synaptic vesicle] → ACh
Activators (+): SNARE COMPLEX [synaptic vesicle]
Where:
  SNARE COMPLEX: family of Homo sapiens SNAP23, VAMP2, VAMP1, STX1B, SNAP25, STX1A, VAMP3, SNAP29, VAMP8; Anopheles gambiae Syx1A; Arabidopsis thaliana SNAP33, SNAP29, SNAP30; Aspergillus nidulans FGSC A4 ANIA_08769; Bos taurus VAMP8, VAMP3, VAMP1, VAMP2, STX1B, SNAP25; Caenorhabditis briggsae A0AAE9JL12; Caenorhabditis elegans ric-4, snb-1, aex-4, snap-29; Canis lupus familiaris VAMP8; Danio rerio stx1b, vamp8, snap25a, vamp2, snap25b; Drosophila melanogaster Snap29, Snap25, Snap24, Syb, nSyb, Syx1A; Gallus gallus SNAP25; Macaca mulatta STX1B, SNAP25, STX1A, VAMP8, VAMP2, SNAP23, SNAP29; Monodelphis domestica SNAP25, F6WJB1, F6XYX9; Mus musculus Snap23, Snap25, Vamp1, Stx1a, Vamp3, Vamp2, Stx1b, Vamp8, Snap29; Ornithorhynchus anatinus SNAP25; Pan troglodytes STX1A, SNAP23, SNAP25, SNAP29, VAMP3, VAMP2; Rattus norvegicus Vamp3, Vamp1, Snap29, Vamp8, Vamp2, Stx1b, Stx1a; Saccharomyces cerevisiae S288C SNC1, SNC2; Schizosaccharomyces pombe 972h- syb1; Strongylocentrotus purpuratus GeneID_373401; Xenopus tropicalis stx1b, stx1a
Leads to: step 3, step 9

Step 3: Dissociation
ACh → Acetyl CoA + choline
Enzyme or catalyst: AChE
Where:
  AChE: family of Homo sapiens ACHE, BCHE; Anopheles gambiae 1271774; Bos taurus BCHE, ACHE; Branchiostoma floridae LOC118426894, LOC118408215; Caenorhabditis briggsae A0AAE9J1K8; Caenorhabditis elegans ace-3, ace-1, ace-2, ace-4; Danio rerio ache; Drosophila melanogaster Ace; Gallus gallus BCHE; Mus musculus Ache, Bche; Pan troglodytes ACHE, BCHE; Rattus norvegicus Bche
Leads to: step 4, step 6

Step 4: Heterodimer association
CHT1 [axon terminus] + choline → Complex (CHT1/choline) [axon terminus]
Where:
  CHT1: family of Homo sapiens SLC5A7; Anopheles gambiae AGAP002366; Bos taurus SLC5A7; Caenorhabditis briggsae A0AAE9EVA4; Caenorhabditis elegans cho-1; Canis lupus familiaris SLC5A7; Drosophila melanogaster ChT; Macaca mulatta SLC5A7; Mus musculus Slc5a7; Pan troglodytes SLC5A7; Rattus norvegicus Slc5a7; Rhodopirellula baltica SH 1 cht1
  Complex (CHT1/choline) = complex of choline, CHT1
Leads to: step 5

Step 5: Dissociation
Complex (CHT1/choline) → CHT1 + choline
Takes place in: axon terminus
Leads to: step 4, step 7

Step 6: Transport
Acetyl CoA → Acetyl CoA [axon terminus]
Leads to: step 7

Step 7: Heterodimer association
Acetyl CoA + choline → ACh
Takes place in: axon terminus
Enzyme or catalyst: CAT
Where:
  CAT: family of Homo sapiens CHAT; Anopheles gambiae AGAP002370; Bos taurus CHAT; Caenorhabditis briggsae A0AAE9ES41; Caenorhabditis elegans cha-1, B0395.3; Canis lupus familiaris CHAT; Drosophila melanogaster ChAT; Gallus gallus CHAT; Macaca mulatta CHAT; Mus musculus Chat; Pan troglodytes CHAT; Rattus norvegicus Chat
Leads to: step 8

Step 8: Heterodimer association
ACh [axon terminus] + VAChT [synaptic vesicle] → Complex (VAChT/ACh) [synaptic vesicle]
Leads to: step 1

Step 9: Dissociation
ACh + Complex (GDP/G-Protein/ mAChR1/3) [cytosol] + GTP [cytosol] → GDP [cytosol] + Complex (GTP/G-Protein) {active} [cytosol] + Complex (mAChR1/3/ ACh) [cytosol]
Where:
  Complex (GDP/G-Protein/ mAChR1/3) = complex of GDP, G-Protein, mAChR1/3
  G-Protein: family of Homo sapiens GNG5, GNG10, GNA14, GNG3, GNA11, GNG4, GNGT2, GNB4, GNG11, GNAQ, GNB3, GNB5, GNB1, GNG7, GNG8, GNB2; Anopheles gambiae 1275316, AGAP005911, 1281667, 1276580, AGAP005912; Arabidopsis thaliana GB1; Bos taurus GNGT2, GNA11, GNB3, GNG3, GNG4, GNG8, GNB1, GNB4, GNG7, GNG10, GNB2, GNG11, GNG5, GNAQ, GNA14; Branchiostoma floridae LOC118430472; Caenorhabditis elegans gpb-2, gpb-1, egl-30, gpc-1; Canis lupus familiaris LOC119877015, GNB1, GNG3, A0A8I3PWP4, GNB4, GNG8; Danio rerio gngt2a, gng5, gna11b, gnb3a, gngt1, gng7, gnb5b, gnb1b, gnb4a, A0A8M3ANZ5, gng3, gnb3b, gnaq, gnb1a; Dictyostelium discoideum gpbA; Dictyostelium purpureum DICPUDRAFT_93216; Drosophila melanogaster Gbeta76C, Ggamma1, Galphaq, Gbeta5, Gbeta13F; Gallus gallus RCJMB04_22c19, GNG5, RCJMB04_23b22, GNB1, GNB4; Ixodes scapularis Gbeta13F; Macaca mulatta GNG5, GNB3, GNA11, GNB5, GNG4, GNA14, GNG7, GNB1, GNB4; Monodelphis domestica GNG10, LOC100011605, GNA11, LOC100011567, GNB4, GNG3, GNG4, GNB3, GNB1, A0A5F8GE23, GNG8; Mus musculus Gnb3, Gnb5, Gng4, Gna14, Gng7, Gng8, Gnaq, Gnb4, Gng11, Gngt2, Gna11, Gnb1, Gng3, Gng10, Gnb2, Gng5; Neurospora crassa OR74A gnb-1; Ornithorhynchus anatinus GNB4, GNG7, GNB1, GNG4, GNG5; Pan troglodytes GNAQ, GNB2, GNB3, GNB5, GNA14, GNG10, GNG4, GNG5, GNG3, GNG11, GNB4; Rattus norvegicus Gna11, Gng3, Gnb2, Gnb1, Gnb3, Gng5, Gna14, Gng7, Gng8, Gng11; Saccharomyces cerevisiae S288C STE4; Schizosaccharomyces pombe 972h- git5; Sclerotinia sclerotiorum 1980 UF-70 SS1G_03482; Xenopus tropicalis gng3, gng7
  mAChR1/3: family of Homo sapiens CHRM1, CHRM3; Bos taurus CHRM1; Canis lupus familiaris CHRM3; Gallus gallus CHRM3; Macaca mulatta CHRM1, CHRM3; Mus musculus Chrm3, Chrm1; Pan troglodytes CHRM3, CHRM1; Rattus norvegicus Chrm1, Chrm3
  Complex (GTP/G-Protein) {active} = complex of G-Protein, GTP
  Complex (mAChR1/3/ ACh) = complex of ACh, mAChR1/3
Leads to: step 10

Step 10: State transition
PLC → PLC {active}
Takes place in: cytosol
Enzyme or catalyst: Complex (GTP/G-Protein) {active}
Where:
  PLC: family of Homo sapiens PLCB4; Anopheles gambiae AGAP001936; Caenorhabditis elegans egl-8; Canis lupus familiaris PLCB4; Drosophila melanogaster norpA; Gallus gallus PLCB4; Macaca mulatta PLCB4; Monodelphis domestica A0A5F8GMA6; Mus musculus Plcb4; Pan troglodytes PLCB4; Rattus norvegicus Plcb4
Leads to: step 11

Step 11: Dissociation
PIP2 → IP3 + DAG
Takes place in: cytosol
Enzyme or catalyst: PLC {active}
Leads to: step 12, step 14

Step 12: State transition
IP3R → IP3R {active}
Takes place in: endoplasmic reticulum
Regulated by: IP3 [cytosol]
Where:
  IP3R: family of Homo sapiens ITPR2, ITPR3, ITPR1; Anopheles gambiae AGAP006475; Bos taurus ITPR1, ITPR2, ITPR3; Caenorhabditis briggsae A0AAE9EWW3; Caenorhabditis elegans itr-1; Canis lupus familiaris ITPR3; Drosophila melanogaster Itpr; Gallus gallus ITPR2, ITPR1; Macaca mulatta ITPR1, ITPR2; Monodelphis domestica F6VQP7, ITPR2, A0A5F8H1Y0; Mus musculus Itpr2, Itpr1, Itpr3; Pan troglodytes ITPR3, ITPR2, ITPR1; Rattus norvegicus Itpr1, Itpr3, Itpr2; Xenopus tropicalis itpr1
Leads to: step 13

Step 13: Transport
Ca2+ [endoplasmic reticulum] → Ca2+ [cytosol]
Activators (+): IP3R {active} [endoplasmic reticulum]

Step 14: State transition
PKC → PKC {active}
Takes place in: cytosol
Enzyme or catalyst: DAG
Where:
  PKC: family of Homo sapiens PRKCI, PRKCB, PRKCE, PRKCQ, PRKCD, PKN2, PRKCZ, PRKCG, PKN3, PRKCA, PKN1, PRKCH; Anopheles gambiae AGAP012252, AGAP002748; Bos taurus PRKCG, PKN1, PKN3, PRKCQ, PRKCZ, PRKCH, PRKCB, PRKCE, PKN2, PRKCD; Caenorhabditis briggsae A0AAE9D595; Caenorhabditis elegans pkc-3, pkc-1, pkc-2, tpa-1; Candida albicans SC5314 PKC1; Canis lupus familiaris PRKCD, PRKCQ, PRKCZ, PRKCH; Danio rerio prkcba, prkci, prkcq, prkcda, prkcbb, prkchb; Drosophila melanogaster Pkc98E, Pkc53E, inaC, aPKC, Pkcdelta, Pkn; Gallus gallus PRKCI, PRKCZ, PRKCE, PRKCD; Macaca mulatta PRKCG, PKN3, PKN2, PRKCQ, PRKCA, PKN1, PRKCE, PRKCB; Monodelphis domestica F6RA79, A0A5F8GDI8; Mus musculus Prkcb, Prkcq, Pkn2, Prkcd, Prkcz, Prkca, Prkci, Prkce, Prkcg, Prkch, Pkn3, Pkn1; Neurospora crassa OR74A NCU06544; Pan troglodytes PKN1, PKN3, PKN2, PRKCA, PRKCH, PRKCI, PRKCB, PRKCE; Rattus norvegicus Prkcg, Prkcd, Pkn1, Prkcq, Prkcz, Pkn2, Prkce, Prkch, Prkci; Saccharomyces cerevisiae S288C PKC1; Schizosaccharomyces pombe 972h- pck2, pck1; Xenopus tropicalis prkcb
Leads to: step 15, step 16

Step 15: State transition
K+ channel {active} → K+ channel
Takes place in: cytosol
Regulated by: PKC {active}

Step 16: State transition
NMDA → NMDA
Takes place in: cytosol
Enzyme or catalyst: PKC {active}
Where:
  NMDA: family of Homo sapiens GRIN2A, GRIN2B, GRIN2D, GRIN2C, GRIN3A, GRIN1; Anopheles gambiae 1281696; Bos taurus GRIN2B, GRIN3A; Caenorhabditis briggsae A0AAE9EC97; Caenorhabditis elegans nmr-1; Canis lupus familiaris GRIN2B, GRIN3A, GRIN1, GRIN2A; Danio rerio grin1b, grin1a; Drosophila melanogaster Nmdar2, Nmdar1; Gallus gallus GRIN1, GRIN2B; Macaca mulatta GRIN2B, GRIN2A, GRIN3A, GRIN1; Monodelphis domestica GRIN2B, A0A5F8HDP6; Mus musculus Grin2d, Grin2a, Grin2b, Grin2c, Grin3a, Grin1, Grin3b; Pan troglodytes GRIN2B, GRIN3A; Rattus norvegicus Grin2c, Grin3b, Grin2b, Grin2a, Grin2d, Grin1

Step 17: Transport
K+ [cytosol] → K+
Activators (+): K+ channel {active} [cytosol]

Participating genes (54): ACHE, BCHE, CHAT, CHRM1, CHRM3, GNA11, GNA14, GNAQ, GNB1, GNB2, GNB3, GNB4, GNB5, GNG10, GNG11, GNG3, GNG4, GNG5, GNG7, GNG8, GNGT2, GRIN1, GRIN2A, GRIN2B, GRIN2C, GRIN2D, GRIN3A, ITPR1, ITPR2, ITPR3, PKN1, PKN2, PKN3, PLCB4, PRKCA, PRKCB, PRKCD, PRKCE, PRKCG, PRKCH, PRKCI, PRKCQ, PRKCZ, SLC18A3, SLC5A7, SNAP23, SNAP25, SNAP29, STX1A, STX1B, VAMP1, VAMP2, VAMP3, VAMP8